Organism: Oenococcus oeni (strain ATCC BAA-331 / PSU-1)

Sub-pathway: glycine from L-serine
Step 1 of 1: Serine hydroxymethyltransferase, gene glyA (OEOE_0778), UniProt Q04FR7, EC 2.1.2.1
  (6R)-5,10-methylene-5,6,7,8-tetrahydrofolate + glycine + H2O = (6S)-5,6,7,8-tetrahydrofolate + L-serine [RHEA:15481]
  Cofactors: pyridoxal 5'-phosphate
  Location: Cytoplasm
  Evidence for the pathway: by sequence model

Pathway: glycine biosynthesis (amino-acid biosynthesis) in Oenococcus oeni (strain ATCC BAA-331 / PSU-1).
